Pathway figure: Proposed mechanism for transcription-dependent p73-induced apoptosis
Paper: Structure and apoptotic function of p73. Mi-Kyung Yoon, et al. BMB Rep. 2015 Feb;48(2):81-90. PMC4352617, F3
Text mining of the figure suggests these Homo sapiens genes: CASP3, BAX, GRAMD4, FADD

Caption: Proposed mechanism for transcription-dependent p73-induced apoptosis. In response to cellular stress, the pro-apoptotic, transcriptionally active p73 (TAp73) isoform transactivates pro-apoptotic genes such as Bax and GRAMD4 and apoptin, whereas the anti-apoptotic transcriptionally inactive p73 (DNp73) isoform inhibits the pro-apoptotic activity of TAp73. In turn, overexpressed pro-apoptotic proteins act directly on the mitochondria to trigger apoptosis. For the extrinsic apoptotic pathway, apoptosis is initiated upon binding of CD95-L to the CD95 death receptor, induced by p73. The apoptotic activity of nuclear p73 is indirect via these mechanisms. Dotted arrows indicate the activation pathway for the viral protein apoptin and the solid arrows designate the pathways for other human proteins.
